Protein: sfr1
Species: Schizosaccharomyces pombe
Database: Gene Ontology annotations (PomBase)
Regulator gene: SPBC28F2.07, DNA recombination mediator Sfr1

Activated targets (1):
- rad51 (SPAC644.14c), RecA family recombinase RAD51: target of ATPase activator activity, direct assay, PMID 16921379; target of ATPase activator activity, direct assay, PMID 32204793
